Pathway figure: Mitochondrial-dependent apoptosis
Paper: Mitochondrial Biology and Parkinson's Disease. Celine Perier, et al. Cold Spring Harb Perspect Med. 2012 Feb;2(2):a009332. PMC3281591, Figure 4
Automatic matches of the figure's words to Homo sapiens gene names (unchecked): BID, BCL2, ENDOG, CASP9

Caption: Mitochondrial-dependent apoptosis. Apoptosis can result from the activation of two distinct molecular cascades, known as the extrinsic (or death receptor) and the intrinsic (or mitochondrial) pathways. Both pathways, which can converge at the level of mitochondria, involve the activation of initiator caspases (caspase-8 and -9, respectively) that catalyze the proteolytic maturation of downstream executioner caspases, such as caspase-3, which are the final effectors of cell death. Mitochondrial outer membrane permeabilization (MOMP) represents the point-of-no-return in the mitochondrial apoptotic pathway. Following MOMP, mitochondrial apoptogenic factors such as cytochrome c, Smac/Diablo, endonuclease G, or apoptosis-inducing factor (AIF) are released to the cytosol. Once into the cytosol, these factors can initiate cell death in a caspase-dependent or a caspase-independent manner. Released cytochrome c interacts with two other cytosolic protein factors, Apaf-1 and procaspase-9, to activate caspase-3. Smac/Diablo can interact with several inhibitors of apoptosis (IAPs), thereby relieving the inhibitory effect of IAPs on initiator (e.g., caspase-9) and effector (e.g., caspase-3) caspases. AIF and endonuclease G can translocate to the nucleus and induce caspase-independent DNA fragmentation. MOMP is highly regulated by anti-apoptotic (e.g., Bcl-2 and Bcl-xL) and pro-apoptotic (e.g., Bax and Bak) protein members of the Bcl-2 family. Structurally, all these proteins share up to four Bcl-2-homology domains (BH1–BH4). In addition to multidomain Bcl-2 family members, there are molecules that share sequence homology only with the BH3 domain (such as Bid, Bim, Puma, and Noxa) which can induce cell death either by activating multidomain pro-apoptotic proteins or by inactivating anti-apoptotic proteins. Bid is activated following its cleavage by caspase-8, thus linking the extrinsic and intrinsic pathways at the level of the mitochondria. Whereas several components of the mitochondrial apoptotic pathway have been implicated in the pathogenesis of PD, the participation of the extrinsic pathway in PD has not been consistently shown (). AIF, apoptosis-inducing factor; Casp-9, caspase-9; CL, cardiolipin; OPA1, optic atrophy type 1; Cyt. c, cytochrome c; EndoG, endonuclease G; IAP, inhibitor of apoptosis; tBid, truncated Bid.
